URM1: pathway-derived functional interactions
Reactome functional interaction network. Organism: Homo sapiens.

- URM1 is functionally linked, without direction, to [same complex] CTU1, CTU2.